MNXR100159: Beta-glucuronidase, lysosomal

Reaction: D-glucuronate (MNXM1105765) + Chondroitin sulfate C (GalNAc6S-GlcA), degradation product 3 (MNXM8404) = Chondroitin sulfate C (GalNAc6S-GlcA), degradation product 2 (MNXM8403) + H2O (WATER)
Not balanced or not checked.
Compounds:
- D-glucuronate (MNXM1105765; chebi:58720), C6H9O7, charge -1, SMILES O=C([O-])[C@H]1OC(O)[C@H](O)[C@@H](O)[C@@H]1O
- Chondroitin sulfate C (GalNAc6S-GlcA), degradation product 3 (MNXM8404; biggM:cs_c_deg3)
- Chondroitin sulfate C (GalNAc6S-GlcA), degradation product 2 (MNXM8403; biggM:cs_c_deg2)
- H2O (WATER; mnx:WATER), H2O, charge 0, SMILES [H]O[H]

The same reaction in each source database:
- BiGG GLCAASE5ly (Beta-glucuronidase, lysosomal): Chondroitin sulfate C (GalNAc6S-GlcA), degradation product 3 + D-Glucuronate = Chondroitin sulfate C (GalNAc6S-GlcA), degradation product 2 + H2O H2O
